A lipid-related gene of Danio rerio (LIPID MAPS Proteome Database).

GO function: UDP-N-acetylmuramate dehydrogenase activity (IEA); flavin adenine dinucleotide binding (IEA)
Domains: CO dehydrogenase flavoprotein-like, FAD-binding, subdomain 2; FAD linked oxidase, N-terminal; FAD-binding, type 2

Name of this entry: dhcr24, 24-dehydrocholesterol reductase (Danio rerio).